Gene cluster studied by experiment.
Organism: Prevotella bryantii
Genome: Z49241.1, 141-2293
Loci: XynAB
Evidence: enzyme activity assay
PMID: 7487028

Genes in order:

xynA, 142-1251 (+): CAZyme, GH10
xynB, 1334-2293 (+): CAZyme, GH43_1

Together, these records describe xylan degradation locus of Prevotella bryantii (PUL0411).